# B-band O-antigen polymerase (wzy, PA3154); also called rfc

Organism: Pseudomonas aeruginosa PAO1
Location: Cytoplasmic Membrane
General function: lipopolysaccharide biosynthetic process, O antigen biosynthetic process, Gram-negative-bacterium-type cell outer membrane assembly, Gram-negative-bacterium-type cell outer membrane assembly
Specific function: O antigen polymerase activity, O antigen polymerase activity, transferase activity, transferring glycosyl groups

## Gene Ontology
Component: Gram-negative-bacterium-type cell wall; membrane; plasma membrane; periplasmic side of plasma membrane
Function: O antigen polymerase activity; O antigen polymerase activity; transferase activity, transferring glycosyl groups
Process: lipopolysaccharide biosynthetic process; O antigen biosynthetic process; Gram-negative-bacterium-type cell outer membrane assembly; Gram-negative-bacterium-type cell outer membrane assembly